Type: small molecule
Organism: Homo sapiens

Targets:
- [this small molecule] up-regulates the activity of NMDA receptor_2A (complex) by chemical activation. PMID 12393813
- [this small molecule] up-regulates the activity of NMDA receptor_2B (complex) by chemical activation. PMID 12393813
- [this small molecule] up-regulates the activity of NMDA receptor_2C (complex) by chemical activation. PMID 12393813
- [this small molecule] up-regulates the activity of NMDA receptor_2D (complex) by chemical activation. PMID 12393813

Regulator: D-serine
Identifier: CHEBI:16523